RVB2 (SGD:S000006156)
GO-CAM causal activity model. Organism: Saccharomyces cerevisiae S288C.

Annotated activities:
- RVB2 has 3'-5' DNA helicase activity [direct assay: PMID 20553504]
- RVB2 has 5'-3' DNA helicase activity [direct assay: PMID 18234224]
- RVB2 acts in rRNA processing [mutant phenotype: PMID 11604509]
- RVB2 acts in chromatin remodeling [physical interaction: PMID 14690608]
- RVB2 acts in box C/D snoRNP assembly [mutant phenotype: PMID 18268103]
- RVB2 acts in regulation of transcription by RNA polymerase II [mutant phenotype: PMID 11278922]
Other statements:
- RVB2 (contributes to 3'-5' DNA helicase activity) [direct assay: PMID 10952318]
- RVB2 (located in nucleus) [direct assay: PMID 11604509]
- RVB2 (part of Ino80 complex) [physical interaction: PMID 24034245]
- RVB2 (part of R2TP complex) [physical interaction: PMID 18268103]
- RVB2 (part of Swr1 complex) [physical interaction: PMID 14645854]